Pathway figure: Association Between Gut Microbiota, Toll-Like Receptors, and Colorectal Cancer
Paper: The Association Between Gut Microbiota, Toll-Like Receptors, and Colorectal Cancer. Yongkun Fang, et al. Clin Med Insights Oncol. 2022;16:11795549221130549. PMC9634190, F1
Candidate Homo sapiens genes, from OCR of the figure and alias matching: TLR5, MYD88, TLR7, TLR8, TLR9, TLR1, TLR2, TIRAP, IRAK4, IRAK2, TRAF6, TLR6, TLR4, IRF3, IRF7, TRAF3, TBK1, TLR3

Caption: TLR signaling pathways. TLR pathways are divided into two types: those mediated by MyD88 adaptor proteins and those mediated by MyD88-independent adaptor proteins, also known as the TRIF pathway. All TLRs activate the MyD88-dependent pathway except for TLR3, which exclusively signals through TRIF. Activated TLRs attract MyD88, which subsequently starts targets further down the chain. NF-κB, IRF3 and IRF7, as well as transcription factor activation and the generation of inflammatory cytokines, are all activated by TLR4, which leads to inflammation, immunological modulation, survival, proliferation, and cancer via the TRIF and MyD88 pathways. IRAK, IL-1R-associated kinase; IRF3, IFN regulatory factor; MAPK, mitogen-activated protein kinases; MyD88, myeloid differentiation primary response protein 88; NEMO, NF-κB essential modulator; NF-κB, nuclear factor-kappaB; TIRAP, TIR domain-containing adaptor-inducing IFN-β, MyD88 adaptor-like protein; TLR, Toll-like receptors; TRAF, tumor necrosis factor (TNF)-α receptor-associated factor 6; TRIF, TIR domain-containing adaptor-inducing IFN-β.
